1-(9Z-octadecenoyl)-sn-glycero-3-phosphoethanolamine (cpd25197) in ModelSEED biochemistry

formula C23H46NO7P, charge 0, mass 479.0; SMILES CCCCCCCC/C=C\CCCCCCCC(=O)OC[C@@H](O)COP(=O)([O-])OCC[NH3+]; InChIKey PYVRVRFVLRNJLY-MZMPXXGTSA-N

Synonyms: 1-(9Z)-octadecenoyl-sn-glycero-3-phosphoethanolamine zwitterion; 1-(oleoyl)-sn-glycero-3-phosphoethanolamine; 1-18:1-2-lysophosphatidylethanolamine; 1-18:1-lysoPE; 1-18:1-lysophosphatidylethanolamine; 1-C18:1(omega-9)-lysophosphatidylethanolamine zwitterion; 1-oleoylglycerophosphoethanolamine; 2-azaniumylethyl (2R)-2-hydroxy-3-[(9Z)-octadec-9-enoyloxy]propyl phosphate

MetaCyc CPD-8355; ChEBI 74971

Formed in:
- H2O [inside] + ATP [inside] + 1-(9Z-octadecenoyl)-sn-glycero-3-phosphoethanolamine [inside] => ADP [inside] + Phosphate [inside] + H+ [inside] + 1-(9Z-octadecenoyl)-sn-glycero-3-phosphoethanolamine [outside] (rxn18288, EC 3.6.3.1)
- H2O + 1,2-(9Z-octadecenoyl)-sn-glycero-3-phosphoethanolamine => H+ + Oleate + 1-(9Z-octadecenoyl)-sn-glycero-3-phosphoethanolamine (rxn45167)
- 1,2-(9Z-octadecenoyl)-sn-glycero-3-phosphoethanolamine + 1,2-diolein <=> Glycerol trioleate + 1-(9Z-octadecenoyl)-sn-glycero-3-phosphoethanolamine (rxn51876)
- 1,2-diolein + 1-(9Z-octadecenoyl)-2-hexadecanoyl-sn-glycero-3-phosphoethanolamine <=> 1-(9Z-octadecenoyl)-sn-glycero-3-phosphoethanolamine + 1,2-di-(9Z)-octadecenoyl-3-hexadecanoyl-sn-glycerol (rxn51880)
- 1,2-diolein + 1-(9Z-octadecenoyl)-2-octadecanoyl-sn-glycero-3-phosphoethanolamine <=> 1-(9Z-octadecenoyl)-sn-glycero-3-phosphoethanolamine + 1,2-di-(9Z)-octadecenoyl-3-octadecanoyl-sn-glycerol (rxn51881)
- 1-(9Z-octadecenoyl)-2-(9Z,12Z-octadecadienoyl)-sn-glycero-3-phosphoethanolamine + 1,2-diolein <=> 1-(9Z-octadecenoyl)-sn-glycero-3-phosphoethanolamine + 1,2-di-(9Z-octadecenoyl)-3-(9Z,12Z-octadecadienoyl)-sn-glycerol (rxn51882)
Consumed in:
- cis-octadec-9-enoyl-coa + 1-(9Z-octadecenoyl)-sn-glycero-3-phosphoethanolamine <=> CoA + 1,2-(9Z-octadecenoyl)-sn-glycero-3-phosphoethanolamine (rxn42501)
- H2O + 1-(9Z-octadecenoyl)-sn-glycero-3-phosphoethanolamine => H+ + Oleate + Glycerophosphoethanolamine (rxn43912, EC 3.1.1.5)
- Arachidonyl-CoA + 1-(9Z-octadecenoyl)-sn-glycero-3-phosphoethanolamine <=> CoA + 1-(9Z)-octadecenoyl-2-(5Z,8Z,11Z,14Z)-eicosatetraenoyl-sn-glycero-3-phosphoethanolamine (rxn50664)
- Oleoyl-CoA + 1-(9Z-octadecenoyl)-sn-glycero-3-phosphoethanolamine <=> CoA + 1,2-(9Z-octadecenoyl)-sn-glycero-3-phosphoethanolamine (rxn50665)
- Linoleoyl-CoA + 1-(9Z-octadecenoyl)-sn-glycero-3-phosphoethanolamine <=> CoA + 1-(9Z-octadecenoyl)-2-(9Z,12Z-octadecadienoyl)-sn-glycero-3-phosphoethanolamine (rxn50666)
- H2O + 1-(9Z-octadecenoyl)-sn-glycero-3-phosphoethanolamine => H+ + Aminoethanol + 1-Acyl-sn-glycerol 3-phosphate (rxn50906)
- 16:1-delta9-CoA + 1-(9Z-octadecenoyl)-sn-glycero-3-phosphoethanolamine <=> CoA + 1-(9Z)-octadecenoyl-2-(9Z)-hexadecenoyl-sn-glycero-3-phosphoethanolamine (rxn51510)
- Palmitoyl-CoA + 1-(9Z-octadecenoyl)-sn-glycero-3-phosphoethanolamine <=> CoA + 1-(9Z-octadecenoyl)-2-hexadecanoyl-sn-glycero-3-phosphoethanolamine (rxn51511)
- Myristoyl-CoA + 1-(9Z-octadecenoyl)-sn-glycero-3-phosphoethanolamine <=> CoA + 1-(9Z)-octadecenoyl-2-tetradecanoyl-sn-glycero-3-phosphoethanolamine (rxn51512)
- Glycerophosphocholine + 1-(9Z-octadecenoyl)-sn-glycero-3-phosphoethanolamine <=> Glycerophosphoethanolamine + (9Z-octadecenoyl)-sn-glycero-3-phosphocholine (rxn54055)